1p36 copy number variation syndrome
Homo sapiens pathway, WikiPathways WP5345
Classified as: disease pathway; chromosome 1p36 deletion syndrome; chromosomal duplication syndrome; chromosomal deletion syndrome

1p36 deletion or duplication syndromes are a rare genetic disorders caused by a deletion or duplication of the most distal light band of the short arm of chromosome 1.

Steps of the pathway (the order is not curated; it follows the arrows of the diagram):
1. ORF4F5 (OR4F5) leads to [Olfactory receptor activity] (PMID 14983052)
2. OR4F29 leads to [Olfactory receptor activity] (PMID 14983052)
3. OR4F16 leads to [Olfactory receptor activity] (PMID 14983052)
4. SAMD11 leads to PRC1 component together with SAMD7 (PMID 33603070)
5. SAMD11 inhibits DNA-templated transcription
6. SAMD11 stimulates Transcription by RNA polymerase II
7. NOC2L leads to p53/TP53 apoptosis
8. NOC2L inhibits HDAC p53/TP53 (PMID 16322561)
9. C1QTNF12 inhibits ([Glucogenesis], [Proinflammatory Gene Expression]) (PMID 21849507, 29452073, 28207876)
10. C1QTNF12 is converted to ([Glucose Import], [Insulin Receptor Signalling Pathway]) (PMID 21849507, 28207876)
11. [Ubiquitination] needs UBE2J2
12. SCNN1D is converted to ENaC Subunit of Epithelial Sodium Channel (PMID 14726523)
13. Arf6 GTP-ase needs ACAP3
14. Arf6 GTP-ase modifies [Neuron Morphogenesis]
15. PUSL1 leads to [tRNA pseudouridine synthesis] (PMID 28082677)
16. INTS11 leads to INTS11:INTS9:INTS13:INTS4:INTS10:INTS14 complex (PMID 32697989)
17. [mRNA 3'-Processing] needs INTS11:INTS9:INTS13:INTS4:INTS10:INTS14 complex (PMID 32697989)
18. TAS1R3 leads to [Umami Taste Perception] (PMID 19587085)
19. KLHL17 binds E3 ubiquitin-protein ligase complex:CUL3:BTB:RBX1 complex
20. E3 ubiquitin-protein ligase complex:CUL3:BTB:RBX1 complex cleaves GRIK2 (PMID 19217376)
21. PLEKHN1 inhibits ELAVL1 (PMID 29180010)
22. ELAVL1 leads to Decrease stability of the leptin mRNA (PMID 29180010)
23. PERM1 stimulates [Mitochondrial Biogenesis] (PMID 36419485)
24. [Mitochondrial Biogenesis] leads to Increased energy metabolism (PMID 36419485)
25. HES4 leads to Transcriptional repressor (PMID 22969013)
26. ISG15 stimulates IFIT1:IFIH1 complex (PMID 33727702)
27. IFIT1:IFIH1 complex leads to Activation of innate immunity (PMID 33727702)
28. AGRN leads to AGRN:LRP4 complex (PMID 35217789)
29. AGRN:LRP4 complex stimulates MUSK (Via phosphorylation; PMID 35217789)
30. MUSK leads to Formation NMJ (PMID 35217789)
31. RNF223 leads to unknown function
32. C1orf159 leads to unknown function
33. TNFRSF18 binds TNFSF18 (PMID 23665105)
34. TNFSF18 stimulates [NFkB activation via TRAF2/NIK] (PMID 23665105)
35. [NFkB activation via TRAF2/NIK] leads to Interaction between activated T-lymphocytes & endothelial cells & T-cell receptor mediated apoptosis (PMID 23665105)
36. TNFRSF4 binds TNFSF4 (PMID 35562682)
37. TNFSF4 leads to Long-term T-cell imunitry (PMID 35562682)
38. SDF4 leads to Regulates calcium-dependant activities in the ER lumen or post-ER compartment (PMID 36578782)
39. UDP-galactose is converted to Beta 1-3-linked galactose (catalysed by B3GALT6; PMID 17212986)
40. C1P [endoplasmic reticulum] is converted to C1P [golgi apparatus] (catalysed by CPTP; PMID 28011644)
41. C1P [golgi apparatus] inhibits ([IL-1B Synthesis], [NLRP3 Inflammasome]) (PMID 29164996)
42. BTLA binds TNFRSF14 (PMID 23761635)
43. TNFRSF14 stimulates TRAF2 (PMID 9162022, 9153189)
44. TNFRSF14 stimulates TRAF5 (PMID 9162022, 9153189)
45. CD160 binds TNFRSF14 (PMID 23761635, 18193050)
46. CCNL2 leads to pre-RNA splicing (PMID 18216018)
47. CDK11A stimulates ([Apoptosis], [Cell cycle], [Cytokinesis]) (PMID 12501247, 12624090)
48. GNB1 leads to [PI3K-Akt signaling pathway] (PMID 28650474)
49. CALML6 -- Enables calcium ion binding activity, Enzyme regulator activity. Regulation of catalytic activity
50. TMEM52 -- Membrane component (PMID 36459505)
51. CFAP74 stimulates Anexome assembly (PMID 33177874)
52. GABRD stimulates Tonic inhibition (PMID 33551813)
53. PRKCZ stimulates [IL-4 signaling pathway]
54. PRKCZ stimulates [IL-1 induced activation of NF-kB]
55. PRKCZ stimulates [Canonical NF-kB pathway]
56. [IL-4 signaling pathway] stimulates Th2 differentiation
57. FAAP20 stimulates [DNA repair pathways] (PMID 36713553)
58. SKI inhibits SMAD2 (PMID 29892481)
59. MORN1 -- Unknown function
60. RER1 stimulates Retention of ER proteins (PMID 29559363)
61. Retention of ER proteins stimulates Gamma-secretase complex assembly (PMID 29559363)
62. PEX10 -- Retrotranslocation channel (PEX12:PEX2:PEX10 complex) (PMID 18644345)
63. Retrotranslocation channel (PEX12:PEX2:PEX10 complex) modifies PEX5 (PMID 18644345)
64. AURKAIP1 leads to Unknown
65. MRPL20 (MRPL20-AS1) leads to 39S (MRPL20) [mitochondria] (PMID NA, 32987154)
66. 39S (MRPL20) [mitochondria] leads to ([miR-targeted genes], [Mitochondrial translation])
67. ([miR-targeted genes], [Mitochondrial translation]) leads to ribosomal large subunit assembly (dashed line)
68. VWA1 leads to encodes a component of the extracellular matrix (PMID 33559681)
69. VWA1 leads to ([Regulation of IGF transport and uptake by IGF binding proteins], [Post-translational protein phosphorylation])
70. (DLST, COMMD1, MCM2, ATAD3C, PARD6B, ESR1, KRT17, PHKG2, DKK3, TGFB1, TRIM25, MEPCE, HSPA8, METTL14, GDE1) leads to zinc ion binding mitochondrial organization nucleotide/ATP binding ATP hydrolysis activity [mitochondria] (PMID NA)
71. (FNDC10, TMEM240 (FNDC10)) leads to cell
72. SSU72 leads to [RNA polymerase II transcribes snRNA genes]
73. MIB2 leads to actin binding zinc and metal ion binding transferase activity (dashed line; PMID 28013292)
74. MIB2 leads to ([NOTCH1/2/3 signaling], [Class I MHC mediated antigen processing and presentation])
75. MMP23B leads to ECM organization collagen catabolic process pepitdase/hydrolase activtiy zinc and metal ion binding (dashed line; PMID 26345236)
76. MMP23B leads to ([Chronic hyperglycemia impairment of neuron function], [Matrix metalloproteinases])
77. CDK11B leads to cytokinesis apoptosis (dashed line; PMID 33328586)
78. CDK11B leads to [Mitotic G2-G2/M phases]
79. DVL1 leads to [WNT-Signalling] (PMID 29559363)
80. MXRA8 inhibits VTN (PMID 23386276)
81. MXRA8 inhibits VEGF (VEGFA) (PMID 23386276)
82. VTN inhibits [PI3K-Akt-mTOR-signaling]
83. VEGF (VEGFA) inhibits [PI3K-Akt]
84. HES5 inhibits [Neural crest differentiation] (PMID 11399758)
85. ATAD3B leads to zinc ion binding mitochondrial organization nucleotide/ATP binding ATP hydrolysis activity [mitochondria]
86. PIP2 is converted to (IP3, Diacylglycerol) (catalysed by PLCH2; PMID 21474938)
87. DLL1 -> DLL1 (transcription/translation) (inhibited by HES5)
88. (SMAD2, SMAD3, SMAD4) inhibits [TGF-B signaling pathway] (PMID 29892481)
89. (R)-4'-phosphopantetheine is converted to (R)-pantetheine (catalysed by PANK4; PMID 27322068)
90. NAD+ leads to NADP+ (catalysed by NADK; PMID 30846598)

Also drawn, without a connecting line: MIR6859-1; MIR1302-2; MIR6859-2; MIR200B; MIR200A; MIR429; MIR6726; MIR6727; ANKRD65; TMEM88B (TMEM278); SLC35E2B; MIR6808

Gene products (113): TRAF5, AGRN, TNFSF18, HES5, MIR6726, LRP4, MUSK, DLL1, ELAVL1, PANK4, PEX5, TNFSF4, BTLA, TNFRSF14, IFIT1, IFIH1, CD160, TRAF2, MIR429, C1orf159, NOC2L, PERM1, TNFRSF4, HES4, MIR200A, PLEKHN1, TNFRSF18, KLHL17, MIR200B, SDF4, ISG15, RNF223, MIR6859-1, MIR6859-2, OR4F29, MIR1302-2, OR4F5, OR4F16, SAMD11, SMAD2, SMAD3, PEX12, SMAD4, CDK11A, NADK, GNB1, CALML6, CFAP74, TMEM52, GABRD, PLCH2, PEX10, MORN1, RER1, PRKCZ, FAAP20, SKI, PEX2, CUL3, RBX1, GRIK2, DLST, COMMD1, MMP23B, CDK11B, MCM2, ANKRD65, ATAD3C, PARD6B, ESR1, KRT17, PHKG2, DKK3, SSU72, TGFB1, ATAD3B, MRPL20, TRIM25, ATAD3A, MEPCE, FNDC10, SLC35E2B, TMEM278, HSPA8, MRPL20-AS1, METTL14, MIB2, GDE1, VWA1, INTS11, TAS1R3, PUSL1, SCNN1D, VEGFA, ARF6, INTS9, VTN, INTS13, CCNL2, DVL1, INTS4, ACAP3, ENaC Subunit of Epithelial Sodium Channel, INTS10, CPTP, UBE2J2, INTS14, AURKAIP1, C1QTNF12, MXRA8, B3GALT6, MIR6727, MIR6808

Small molecules: (R)-4'-phosphopantetheine (CHEBI:61723), (R)-pantetheine (CHEBI:16753), NADP+ (HMDB0304435), PIP2 (Wikidata Q3083814), IP3 (CHEBI:16595), Diacylglycerol (HMDB0242173), NAD+ (CHEBI:15846), Beta 1-3-linked galactose, UDP-galactose (HMDB0000302), C1P (ChEBI 72963)

Linked pathways: Regulation of IGF transport and uptake by IGF binding proteins; Neural crest differentiation; IL-1 induced activation of NF-kB; Mitochondrial Biogenesis; NFkB activation via TRAF2/NIK; miR-targeted genes; Olfactory receptor activity; Apoptosis; Canonical NF-kB pathway; IL-4 signaling pathway; TGF-B signaling pathway; PI3K-Akt signaling pathway; DNA repair pathways; Cell cycle; Cytokinesis; Mitochondrial translation; Chronic hyperglycemia impairment of neuron function; RNA polymerase II transcribes snRNA genes; Mitotic G2-G2/M phases; Post-translational protein phosphorylation; Matrix metalloproteinases; NOTCH1/2/3 signaling; Class I MHC mediated antigen processing and presentation; WNT-Signalling; Glucose Import; IL-1B Synthesis; PI3K-Akt-mTOR-signaling; Glucogenesis; mRNA 3'-Processing; tRNA pseudouridine synthesis; PI3K-Akt; Insulin Receptor Signalling Pathway; Umami Taste Perception; Proinflammatory Gene Expression; Neuron Morphogenesis; Ubiquitination; NLRP3 Inflammasome
Diagram labels: Chromosome 1:0; During Development
Notes on components:
- TNFRSF14: CD270, HVEA, HVEM, LIGHTR, TR2
- NOC2L: NOC2L is an inhibitor of histone acetyltransferase (INHAT)
- PERM1: Regulates energy metabolism via ERPa/PGC-1a
- HES4: HES4 promotes inititiation of early T-cell development via notch signalling
- PLEKHN1: Promote apoptosis via Bax-Bak
- KLHL17: Promotes profileration + migration via the Ras + MAPK pathway
- MIR200B: ncRNA (MiRNA)
- ISG15: Ubiquiting-like protein
- MIR6859-1: RS:Chromosome 1:17,369-17,436
- MIR6859-2: RS:Chromosome 1:187,891-187,958
- OR4F29: RS:Chromosome 1:450,740-451,678
- MIR1302-2: Chromosome 1:30,366-30,503
- ORF4F5 (OR4F5): Chromosome 1: 65,419-71,585
- MMP23B: matrix metallopeptidase 23B. it is part of a duplicated region of chromosome 1p36.3. Proteins of the matrix metalloproteinase (MMP) family are involved in the breakdown of extracellular matrix in normal physiological processes, such as embryonic development, reproduction, and tissue remodeling, as well as in disease processes, such as arthritis and metastasis. "reproduction, proteolysis, ECM organization, collagen catabolic process, pepitdase/hydrolase activtiy, zinc and metal ion binding. Protease. May regulate the surface expression of some potassium channels by retaining them in the endoplasmic reticulum "
- CDK11B: "cyclin dependent kinase 11B. member of the serine/threonine protein kinase family. Members of this kinase family are known to be essential for eukaryotic cell cycle control. These two genes are frequently deleted or altered in neuroblastoma. The protein kinase encoded by this gene can be cleaved by caspases and may play a role in cell apoptosis. Plays multiple roles in cell cycle progression, cytokinesis and apoptosis. Involved in pre-mRNA splicing in a kinase activity-dependent manner." mitotic cell cycle, regulation cell growth and DNA templated transcription, regulation of mRNA processing, nucleotide/RNA/ATP/protein . pathways: G2/M transition, centrosome maturation, cell cycle, recruitment mitotic centrosome binding, kinase/transferase activity
- ANKRD65: ankyrin repeat domain 65, 5 transcripts, Protein Coding gene. Diseases associated with ANKRD65 include Large Intestine Adenocarcinoma and Brachial Plexus Neuritis. An important paralog of this gene is CTTNBP2. protein binding
- ATAD3C: "ATPase family AAA domain containing 3C, Predicted to enable zinc ion binding activity. Diseases associated with ATAD3C include Pontocerebellar Hypoplasia, Type 4 and Pontocerebellar Hypoplasia, Type 3. Gene Ontology (GO) annotations related to this gene include four-way junction helicase activity. An important paralog of this gene is ATAD3A. organization. Located in mitochondrion. lung carcinoma mitochondrial organization, nucleotide/ATP binding, ATP hydrolysis activity
- ATAD3B: ATPase family AAA domain containing 3B mitochondrial organization, nucleotide/ATP binding, ATP hydrolysis activity. pathways: immune system, neutrophil degranulation, innnate immune system
- 39S (MRPL20): add the complex of the ribosome
- 39S (MRPL20): good for yeast, add in the genes
- ATAD3A: ATPase family AAA domain containing 3A, This gene encodes a ubiquitously expressed mitochondrial membrane protein that contributes to mitochondrial dynamics, nucleoid organization, protein translation, cell growth, and cholesterol metabolism. This gene is a member of the ATPase family AAA-domain containing 3 gene family which, in humans, includes two other paralogs. Naturally occurring mutations in this gene are associated with distinct neurological syndromes including Harel-Yoon syndrome. High-level expression of this gene is associated with poor survival in breast cancer patients. regulation of cell growth, mitochondrial organization, negative regulation of apoptosis, antivial innate immune response, nucleotide/protein/ATP and identical protein binding, ATP hydrolysis activity
- FNDC10: fibronectin type III domain containing 10 in membrane Predicted to be integral component of membrane.
- SLC35E2B: solute carrier family 35 member E2B , . Predicted to be involved in transmembrane transport. Predicted to act upstream of or within blastocyst hatching. Predicted to be integral component of membrane. Predicted to be active in Golgi apparatus. transmembrane transport, antiporter activity
- TMEM88B (TMEM278): transmembrane protein 88B, Diseases associated with TMEM88B include Alexithymia. protein coding
- MRPL20 (MRPL20-AS1): affiliated with the lncRNA class, appendicular lean mass; is a measurement of skeletal strength of lower limbs and is used as a predictive measure of hip fracture.
- MIB2: MIB E3 ubiquitin protein ligase 2 or skeletrophin. The protein encoded by this gene is an E3 ubiquitin protein ligase that mediates ubiquitination of proteins in the Notch signaling pathway. The encoded protein may be a suppressor of melanoma invasion. "protein encoding, pathways: notch signaling and siganl transduction, protein ubiquitination, regulation of NFkB singaling, actrin binding, zinc and metal ion binding, transferase activity. mediates ubiquitination of Delta receptors, which act as ligands of Notch proteins. Positively regulates the Delta-mediated Notch signaling by ubiquitinating the intracellular domain of Delta, leading to endocytosis of Delta receptors."
- 28S (MRPL20): small ribosomal subunit
- VWA1: von Willebrand factor A domain containing 1, A (VWFA) domain superfamily of extracellular matrix proteins and appears to play a role in cartilage structure and function protein coding, enables ECM organization and identical protein binding, behavioral response to pain, protein binding. pathway regulation of insulin growth like factor binding, vital capacity, PTM phosphorylation/ modification, protein metabolism cartilage structure ECM organization identical protein binding
- TMEM240 (FNDC10): transmembrane protein 240 inplasma membrane. synaptic membrane as well. this gene encodes a transmembrane-domain containing protein found in the brain and cerebellum. Mutations in this gene result in spinocerebellar ataxia 21. protein encoding
Literature for components:
- NOC2L: PMID 36650543
- TNFRSF4: PMID 31758531
- TNFRSF18: PMID 15944293
- KLHL17: PMID 35978057
- TGFB1: PMID NA
- Arf6 GTP-ase: PMID 28919417
- ENaC Subunit of Epithelial Sodium Channel: PMID 22983350
- [Ubiquitination]: PMID 25083800
References:
- Oka SI et al. (2022) PERM1 regulates energy metabolism in the heart via ERRalphaPGC-1alpha axis. Front Cardiovasc Med. PMID 36419485
- Sargolzaei J et al. (2018) The role of adiponectin and adipolin as anti-inflammatory adipokines in the formation of macrophage foam cells and their association with cardiovascular diseases. Clin Biochem. PMID 29452073
- Ji HL et al. (2012) Delta-ENaC: a novel divergent amiloride-inhibitable sodium channel. Am J Physiol Lung Cell Mol Physiol. PMID 22983350
- Patel RY et al. (2007) Fold-recognition and comparative modeling of human beta3GalT I, II, IV, V and VI and beta3GalNAcT I: prediction of residues conferring acceptor substrate specificity. J Mol Graph Model. PMID 17212986
- Hsu H et al. (1997) ATAR, a novel tumor necrosis factor receptor family member, signals through TRAF2 and TRAF5. J Biol Chem. PMID 9153189
- Gao Y et al. (2020) HNRNPCL1, PRAMEF1, CFAP74, and DFFB: Common Potential Biomarkers for Sporadic and Suspected Lynch Syndrome Endometrial Cancer. Cancer Manag Res. PMID 33177874
- Zimmermannova O et al. (2017) An activating mutation of GNB1 is associated with resistance to tyrosine kinase inhibitors in ETV6-ABL1-positive leukemia. Oncogene. PMID 28650474
- Lo Vasco VR (2011) Role of phosphoinositide-specific phospholipase C eta·2 in isolated and syndromic mental retardation. Eur Neurol. PMID 21474938
- Guo JC et al. (2021) Involvement of CDK11B-mediated SPDEF ubiquitination and SPDEF-mediated microRNA-448 activation in the oncogenicity and self-renewal of hepatocellular carcinoma stem cells. Cancer Gene Ther. PMID 33328586
- Ma H et al. (2022) Identification and validation of TNFRSF4 as a high-profile biomarker for prognosis and immunomodulation in endometrial carcinoma. BMC Cancer. PMID 35562682
- Chen S et al. (2003) The C-terminal kinase domain of the p34cdc2-related PITSLRE protein kinase (p110C) associates with p21-activated kinase 1 and inhibits its activity during anoikis. J Biol Chem. PMID 12624090
- Yamamura H et al. (2004) Protons activate the delta-subunit of the epithelial Na+ channel in humans. J Biol Chem. PMID 14726523
- Ohtsuka T et al. (2001) Roles of the basic helix-loop-helix genes Hes1 and Hes5 in expansion of neural stem cells of the developing brain. J Biol Chem. PMID 11399758
- Liu S et al. (2022) LOF variants identifying candidate genes of laterality defects patients with congenital heart disease. PLoS Genet. PMID 36459505
- Hu D et al. (2003) CDK11 complexes promote pre-mRNA splicing. J Biol Chem. PMID 12501247
- . PMID 28082677
- Maeda A et al. (2018) Role of N-myristoylation in stability and subcellular localization of the CLPABP protein. Biochem Biophys Res Commun. PMID 29180010
- Loyer P et al. (2008) Characterization of cyclin L1 and L2 interactions with CDK11 and splicing factors: influence of cyclin L isoforms on splice site selection. J Biol Chem. PMID 18216018
- Miura Y et al. (2017) ACAP3, the GTPase-activating protein specific to the small GTPase Arf6, regulates neuronal migration in the developing cerebral cortex. Biochem Biophys Res Commun. PMID 28919417
- Hong Q et al. (2020) Role of GABRD Gene Methylation in the Nucleus Accumbens in Heroin-Seeking Behavior in Rats. Front Pharmacol. PMID 33551813
- Bai B et al. (2017) Circulating C1q complement/TNF-related protein (CTRP) 1, CTRP9, CTRP12 and CTRP13 concentrations in Type 2 diabetes mellitus: In vivo regulation by glucose. PLoS One. PMID 28207876
- Pagnamenta AT et al. (2021) An ancestral 10-bp repeat expansion in VWA1 causes recessive hereditary motor neuropathy. Brain. PMID 33559681
- Jordan VK et al. (2015) 1p36 deletion syndrome: an update. Appl Clin Genet. PMID 26345236
- Pathway Commons. (2023). Pathwaycommons.org. https://apps.pathwaycommons.org/interactions/?source=ATAD3C . PMID NA
- El Yakoubi W et al. (2012) Hes4 controls proliferative properties of neural stem cells during retinal ontogenesis. Stem Cells. PMID 22969013
- Alliance of Genome Resources. (2023). Alliancegenome.org. https://www.alliancegenome.org/gene/HGNC:32151#summary . PMID NA
- Zhai X et al. (2017) Phosphatidylserine Stimulates Ceramide 1-Phosphate (C1P) Intermembrane Transfer by C1P Transfer Proteins. J Biol Chem. PMID 28011644
- Cheong A et al. (2020) Expression analysis of mammalian mitochondrial ribosomal protein genes. Gene Expr Patterns. PMID 32987154
- Ji HL et al. (2012) ENaC: a novel divergent amiloride-inhibitable sodium channel. Am J Physiol Lung Cell Mol Physiol. PMID 22983350
- Lu S et al. (2023) Unmasking the biological function and regulatory mechanism of NOC2L: a novel inhibitor of histone acetyltransferase. J Transl Med. PMID 36650543
- Lam SY et al. (2014) The human ubiquitin conjugating enzyme UBE2J2 (Ubc6) is a substrate for proteasomal degradation. Biochem Biophys Res Commun. PMID 25083800
- Zhang W et al. (2009) A transmembrane accessory subunit that modulates kainate-type glutamate receptors. Neuron. PMID 19217376
- Enomoto T et al. (2011) Adipolin/C1qdc2/CTRP12 protein functions as an adipokine that improves glucose metabolism. J Biol Chem. PMID 21849507
- Gene group | HUGO Gene Nomenclature Committee. (2023). Genenames.org. https://www.genenames.org/data/genegroup/#!/group/413 . PMID NA
- Chishti YZ et al. (2013) Transcriptomic profiling of progesterone in the male fathead minnow (Pimephales promelas) testis. Gen Comp Endocrinol. PMID 23665105
- Chen QY et al. (2009) Perceptual variation in umami taste and polymorphisms in TAS1R taste receptor genes. Am J Clin Nutr. PMID 19587085
- Mishra SK et al. (2018) CPTP: A sphingolipid transfer protein that regulates autophagy and inflammasome activation. Autophagy. PMID 29164996
- Sharma M et al. (2018) Dishevelled: A masterful conductor of complex Wnt signals. Cell Signal. PMID 29559363
- Chang Y et al. (2022) Construction of a DNA damage repair gene signature for predicting prognosis and immune response in breast cancer. Front Oncol. PMID 36713553
- Esparza EM et al. (2005) Glucocorticoid-induced TNF receptor, a costimulatory receptor on naive and activated T cells, uses TNF receptor-associated factor 2 in a novel fashion as an inhibitor of NF-kappa B activation. J Immunol. PMID 15944293
- Khakurel A et al. (2022) GARP dysfunction results in COPI displacement, depletion of Golgi v-SNAREs and calcium homeostasis proteins. Front Cell Dev Biol. PMID 36578782
- Malnic B et al. (2004) The human olfactory receptor gene family. Proc Natl Acad Sci U S A. PMID 14983052
- Wikipedia Contributors. ((2023, February 19)) Mitochondrial ribosome. Wikipedia; Wikimedia Foundation. https://en.wikipedia.org/wiki/Mitochondrial_ribosome. PMID NA
- Lin YL et al. (2022) CRABP1-CaMKII-Agrn regulates the maintenance of neuromuscular junction in spinal motor neuron. Cell Death Differ. PMID 35217789
- So T et al. (2019) The TNF-TNFR Family of Co-signal Molecules. Adv Exp Med Biol. PMID 31758531
- Tecalco-Cruz AC et al. (2018) Transcriptional cofactors Ski and SnoN are major regulators of the TGF-beta/Smad signaling pathway in health and disease. Signal Transduct Target Ther. PMID 29892481
- Šedý JR et al. (2013) CD160 activation by herpesvirus entry mediator augments inflammatory cytokine production and cytolytic function by NKcells. J Immunol. PMID 23761635
- Hublitz P et al. (2005) NIR is a novel INHAT repressor that modulates the transcriptional activity of p53. Genes Dev. PMID 16322561
- Liu Z et al. (2022) Upregulation of KLHL17 promotes the proliferation and migration of non-small cell lung cancer by activating the Ras/MAPK signaling pathway. Lab Invest. PMID 35978057
- Zaganelli S et al. (2017) The Pseudouridine Synthase RPUSD4 Is an Essential Component of Mitochondrial RNA Granules. J Biol Chem. PMID 28082677
- Beckedorff F et al. (2020) The Human Integrator Complex Facilitates Transcriptional Elongation by Endonucleolytic Cleavage of Nascent Transcripts. Cell Rep. PMID 32697989
- Hoxhaj G et al. (2019) Direct stimulation of NADP(+) synthesis through Akt-mediated phosphorylation of NAD kinase. Science. PMID 30846598
- Huang L et al. (2016) A family of metal-dependent phosphatases implicated in metabolite damage-control. Nat Chem Biol. PMID 27322068
- Cai G et al. (2008) CD160 inhibits activation of human CD4+ T cells through interaction with herpesvirus entry mediator. Nat Immunol. PMID 18193050
- Liu G et al. (2021) ISG15-dependent activation of the sensor MDA5 is antagonized by the SARS-CoV-2 papain-like protease to evade host innate immunity. Nat Microbiol. PMID 33727702
- Kubo S et al. (2021) Functional analysis of Samd11, a retinal photoreceptor PRC1 component, in establishing rod photoreceptor identity. Sci Rep. PMID 33603070
- Marsters SA et al. (1997) Herpesvirus entry mediator, a member of the tumor necrosis factor receptor (TNFR) family, interacts with members of the TNFR-associated factor family and activates the transcription factors NF-kappaB and AP-1. J Biol Chem. PMID 9162022
- Piccolo P et al. (2017) MIB2 variants altering NOTCH signalling result in left ventricle hypertrabeculation/non-compaction and are associated with Menetrier-like gastropathy. Hum Mol Genet. PMID 28013292
- Williams C et al. (2008) Pex10p functions as an E3 ligase for the Ubc4p-dependent ubiquitination of Pex5p. Biochem Biophys Res Commun. PMID 18644345
- Han SW et al. (2013) DICAM inhibits angiogenesis via suppression of AKT and p38 MAP kinase signalling. Cardiovasc Res. PMID 23386276